Organism: Pectobacterium carotovorum subsp. carotovorum (strain PC1)

Sub-pathway: GMP from XMP (L-Gln route)
Step 1 of 1: GMP synthase [glutamine-hydrolyzing], gene guaA (PC1_3003), UniProt C6DBG3, EC 6.3.5.2
  XMP + L-glutamine + ATP + H2O = GMP + L-glutamate + AMP + diphosphate + 2 H(+) [RHEA:11680]
  Evidence for the pathway: by sequence model

Pathway: GMP biosynthesis (purine metabolism) in Pectobacterium carotovorum subsp. carotovorum (strain PC1).
